Regulator: ARRB2 (arrestin beta 2)
Species: Homo sapiens
Database: CollecTRI2
Regulator class: candidate transcription cofactor
Content: signed links from curated resources and from text mining of abstracts (ExTRI2); counts in brackets are statements of an increase or a decrease

Activated targets (34):
- APP (amyloid beta precursor protein): ExTRI2 (2 up, 0 down); PMID 35858570, 24069330, 23202293
- ATF4 (activating transcription factor 4): ExTRI2; PMID 25378700
- AURKA (aurora kinase A): ExTRI2; PMID 37347559
- BAX (BCL2 associated X, apoptosis regulator): ExTRI2 (3 up, 0 down); PMID 29272019, 11535706
- BCL2 (BCL2 apoptosis regulator): ExTRI2; PMID 29272019
- BGLAP (bone gamma-carboxyglutamate protein): ExTRI2 (2 up, 0 down); PMID 25378700, 15765183
- C1QA (complement C1q A chain): ExTRI2; PMID 19783052
- CCL2 (C-C motif chemokine ligand 2): ExTRI2; PMID 23524589
- CCL3 (C-C motif chemokine ligand 3): ExTRI2; PMID 23524589
- CCND2 (cyclin D2): ExTRI2; PMID 26954469
- CNR1 (cannabinoid receptor 1): ExTRI2; PMID 22264443
- CXCR2 (C-X-C motif chemokine receptor 2): ExTRI2; PMID 28928867, 18390755
- EIF2AK3 (eukaryotic translation initiation factor 2 alpha kinase 3): ExTRI2; PMID 21644508
- FOS (Fos proto-oncogene, AP-1 transcription factor subunit): ExTRI2; PMID 23779257
- GATA4 (GATA binding protein 4): GOA; PMID 24974728
- HTR2A (5-hydroxytryptamine receptor 2A): ExTRI2 (2 up, 0 down); PMID 12695524, 11641430, 37474114
- IBSP (integrin binding sialoprotein): ExTRI2; PMID 25378700
- IL10 (interleukin 10): ExTRI2; PMID 31469177
- IL2 (interleukin 2): ExTRI2; PMID 26549736
- IL4 (interleukin 4): ExTRI2; PMID 31469177
- INS (insulin): ExTRI2 (3 up, 0 down); PMID 28145434, 37897727
- LGR5 (leucine rich repeat containing G protein-coupled receptor 5): ExTRI2; PMID 27128598
- MAPK1 (mitogen-activated protein kinase 1): ExTRI2; PMID 34873055
- MYH6 (myosin heavy chain 6): GOA; PMID 24974728
- NOS3 (nitric oxide synthase 3): ExTRI2 (2 up, 0 down); PMID 32404425
- NOX4 (NADPH oxidase 4): ExTRI2; PMID 33116250
- PTGS2 (prostaglandin-endoperoxide synthase 2): ExTRI2 (3 up, 0 down); PMID 23524589
- SLC5A5 (solute carrier family 5 member 5): ExTRI2; PMID 14633711
- SP7 (Sp7 transcription factor): ExTRI2; PMID 25378700
- SPHK1 (sphingosine kinase 1): ExTRI2; PMID 34873055
- TLR2 (toll like receptor 2): ExTRI2; PMID 31675995
- TNNT2 (troponin T2, cardiac type): GOA; PMID 24974728
- TP53 (tumor protein p53): ExTRI2 (2 up, 0 down); PMID 33649538, 37584671, 33668926
- WTAP (WT1 associated protein): ExTRI2 (2 up, 0 down); PMID 33367479

Repressed targets (13):
- ADRB2 (adrenoceptor beta 2): ExTRI2; PMID 11171997
- AKT1 (AKT serine/threonine kinase 1): ExTRI2 (0 up, 2 down); PMID 26582201, 31675995, 30283336, 21922001
- ALDH2 (aldehyde dehydrogenase 2 family member): ExTRI2; PMID 30787175
- BBC3 (BCL2 binding component 3): ExTRI2 (3 up, 1 down); PMID 27128598, 25354317
- BMI1 (BMI1 proto-oncogene, polycomb ring finger): ExTRI2; PMID 30787175
- CASP3 (caspase 3): ExTRI2; PMID 31675995
- CASP9 (caspase 9): ExTRI2; PMID 31675995
- CD44 (CD44 molecule (IN blood group)): ExTRI2; PMID 30787175
- CDKN1A (cyclin dependent kinase inhibitor 1A): ExTRI2; PMID 26954469
- IGF1R (insulin like growth factor 1 receptor): ExTRI2 (1 up, 1 down); PMID 33452359, 37584671
- IL6 (interleukin 6): ExTRI2; PMID 31469177
- OPRM1 (opioid receptor mu 1): ExTRI2 (1 up, 4 down); PMID 12451149, 19279269, 18558479, 21564086
- TNF (tumor necrosis factor): ExTRI2; PMID 31469177

Targets with no sign in the literature, given a positive sign by the database's default rules (15):
- ADORA3 (adenosine A3 receptor): ExTRI2; PMID 29309765, 37705594
- AGTR1 (angiotensin II receptor type 1): ExTRI2; PMID 36335829
- CCNA2 (cyclin A2): ExTRI2; PMID 29559707
- CREB1 (cAMP responsive element binding protein 1): ExTRI2; PMID 21644508
- DRD2 (dopamine receptor D2): ExTRI2; PMID 26174132
- ERBB3 (erb-b2 receptor tyrosine kinase 3): ExTRI2; PMID 33452359
- GRIN1 (glutamate ionotropic receptor NMDA type subunit 1): ExTRI2; PMID 27538456
- GSK3B (glycogen synthase kinase 3 beta): ExTRI2; PMID 31675995
- HIF1A (hypoxia inducible factor 1 subunit alpha): ExTRI2; PMID 34007068
- MC1R (melanocortin 1 receptor): ExTRI2; PMID 28947386
- NPRL3 (NPR3 like, GATOR1 complex subunit): ExTRI2; PMID 33686256
- PTH1R (parathyroid hormone 1 receptor): ExTRI2; PMID 7209460
- SNAI1 (snail family transcriptional repressor 1): ExTRI2; PMID 33452359
- SRC (SRC proto-oncogene, non-receptor tyrosine kinase): ExTRI2; PMID 29559707
- TGFBR3 (transforming growth factor beta receptor 3): ExTRI2; PMID 12958365
